# FK506-binding protein 14
KEGG ortholog K09577
Symbol: FKBP14
EC: 5.2.1.8

Diseases
- Ehlers-Danlos syndrome kyphoscoliosis type (H02245)

Functional classification
- KEGG Orthology (KO) > Brite Hierarchies > Protein families: genetic information processing > Chaperones and folding catalysts
- Enzymes > 5. Isomerases > 5.2  cis-trans-Isomerases > 5.2.1  cis-trans Isomerases (only sub-subclass identified to date) > 5.2.1.8  peptidylprolyl isomerase
- Chaperones and folding catalysts > Protein folding catalysts > Peptidyl prolyl isomerase > FKBP

Genes in model organisms
- Homo sapiens (human): FKBP14
- Mus musculus (house mouse): Fkbp14
- Drosophila melanogaster (fruit fly): Fkbp14
- Rattus norvegicus (rat): Fkbp14
- Danio rerio (zebrafish): fkbp14

Cross-references
- GO: 0005528

References
- Kang CB et al. FKBP family proteins: immunophilins with versatile biological functions. Neurosignals 16:318-25 (2008) doi:10.1159/000123041
- Huang Z et al. FKBP14 overexpression contributes to osteosarcoma carcinogenesis and indicates poor survival outcome. Oncotarget 7:39872-39884 (2016) doi:10.18632/oncotarget.9524
